MNXR185579: reaction in the MetaNetX namespace

Reaction: Reduced flavin (MNXM728242) + 3-epi-6-deoxocathasterone (MNXM732999) + O2 (MNXM735438) = Flavin (MNXM729101) + 6-deoxotyphasterol (MNXM732428) + H2O (WATER)
Not balanced or not checked.
Compounds:
- Reduced flavin (MNXM728242; seedM:cpd21035), C12H11N4O2*, charge 0, SMILES [*]N1C2=CC(C)=C(C)C=C2NC2C(=O)NC(=O)N=C21
- 3-epi-6-deoxocathasterone (MNXM732999; chebi:59410), C28H50O2, charge 0, SMILES CC(C)[C@H](C)C[C@H](O)[C@@H](C)[C@H]1CC[C@H]2[C@@H]3CC[C@H]4C[C@H](O)CC[C@]4(C)[C@H]3CC[C@]12C
- O2 (MNXM735438; chebi:15379), O2, charge 0, SMILES O=O
- Flavin (MNXM729101; seedM:cpd11630), C12H9N4O2*, charge 0, SMILES [*]N1C2=CC(C)=C(C)C=C2N=C2C(=O)NC(=O)N=C21
- 6-deoxotyphasterol (MNXM732428; chebi:20717), C28H50O3, charge 0, SMILES CC(C)[C@H](C)[C@@H](O)[C@H](O)[C@@H](C)[C@H]1CC[C@H]2[C@@H]3CC[C@H]4C[C@H](O)CC[C@]4(C)[C@H]3CC[C@]12C
- H2O (WATER; mnx:WATER), H2O, charge 0, SMILES [H]O[H]

The same reaction in each source database:
- ModelSEED rxn44165: O2 + 3-epi-6-Deoxocathasterone + Reduced flavin = H2O + H+ + Flavin + 6-Deoxotyphasterol
